Carbohydrate sulfation in Homo sapiens (Human)

Class: Protein modification

Member: Carbohydrate sulfotransferase 10, gene CHST10, UniProt O43529, EC 2.8.2.-
  3-O-{beta-D-GlcA-(1->[3)-alpha-D-Xyl-(1->3)-beta-D-GlcA-(1->](n)-4)-beta-D-Xyl-(1->4)-Rib-ol-P-Rib-ol-P-3-beta-D-GalNAc-(1->3)-beta-D-GlcNAc-(1->4)-O-6-P-alpha-D-Man}-L-Thr-[protein] + 3'-phosphoadenylyl sulfate => 3-O-{O-3-S-beta-D-GlcA-(1->[3)-alpha-D-Xyl-(1->3)-beta-D-GlcA-(1->](n)-4)-beta-D-Xyl-(1->4)-Rib-ol-P-Rib-ol-P-3-beta-D-GalNAc-(1->3)-beta-D-GlcNAc-(1->4)-O-6-P-alpha-D-Man}-L-Thr-[protein] + adenosine 3',5'-bisphosphate + H(+) [RHEA:68304] PMID:32149355
  17beta-estradiol 3-O-(beta-D-glucuronate) + 3'-phosphoadenylyl sulfate => 17beta-estradiol 3-O-(3-sulfo-beta-D-glucuronate) + adenosine 3',5'-bisphosphate + H(+) [RHEA:68696] PMID:23269668
  17beta-estradiol 3-O-(beta-D-glucuronate) 17-sulfate + 3'-phosphoadenylyl sulfate => 17beta-estradiol 3-O-(3-sulfo-beta-D-glucuronate) 17-sulfate + adenosine 3',5'-bisphosphate + H(+) [RHEA:68660] PMID:23269668
  17beta-estradiol 17-O-(beta-D-glucuronate) + 3'-phosphoadenylyl sulfate => 17beta-estradiol 17-O-(3-sulfo-beta-D-glucuronate) + adenosine 3',5'-bisphosphate + H(+) [RHEA:68664] PMID:23269668
  16alpha,17beta-estriol 3-O-(beta-D-glucuronate) + 3'-phosphoadenylyl sulfate => 16alpha,17beta-estriol 3-O-(3-sulfo-beta-D-glucuronate) + adenosine 3',5'-bisphosphate + H(+) [RHEA:68668] PMID:23269668
  16alpha,17beta-estriol 16-O-(beta-D-glucuronate) + 3'-phosphoadenylyl sulfate => 16alpha,17beta-estriol 16-O-(3-sulfo-beta-D-glucuronate) + adenosine 3',5'-bisphosphate + H(+) [RHEA:68672] PMID:23269668
  16alpha,17beta-estriol 17-O-(beta-D-glucuronate) + 3'-phosphoadenylyl sulfate => 16alpha,17beta-estriol 17-O-(3-sulfo-beta-D-glucuronate) + adenosine 3',5'-bisphosphate + H(+) [RHEA:68700] PMID:23269668
  estrone 3-O-(beta-D-glucuronate) + 3'-phosphoadenylyl sulfate => estrone 3-O-(3-sulfo-beta-D-glucuronate) + adenosine 3',5'-bisphosphate + H(+) [RHEA:68676] PMID:23269668
  3alpha,20alpha-dihydroxy-5beta-pregnane 3-O-(beta-D-glucuronate) + 3'-phosphoadenylyl sulfate => 3alpha,20alpha-dihydroxy-5beta-pregnane 3-O-(3-sulfo-beta-D-glucuronate) + adenosine 3',5'-bisphosphate + H(+) [RHEA:68680] PMID:23269668
  testosterone 17-O-(beta-D-glucuronate) + 3'-phosphoadenylyl sulfate => testosterone 17-O-(3-sulfo-beta-D-glucuronate) + adenosine 3',5'-bisphosphate + H(+) [RHEA:68684] PMID:23269668
  3beta-androst-5-en-17-one 3-O-(beta-D-glucuronate) + 3'-phosphoadenylyl sulfate => 3beta-androst-5-en-17-one 3-O-(3-sulfo-beta-D-glucuronate) + adenosine 3',5'-bisphosphate + H(+) [RHEA:68688] PMID:23269668
  3alpha,17alpha-dihydroxy-5beta-androstane-11-one-17beta-carboxylate 3-O-(beta-D-glucuronate) + 3'-phosphoadenylyl sulfate => 3alpha,17alpha-dihydroxy-5beta-androstane-11-one-17beta-carboxylate 3-O-(3-sulfo-beta-D-glucuronate) + adenosine 3',5'-bisphosphate + H(+) [RHEA:68692] PMID:23269668
  3alpha-hydroxyetiocholan-17-one 3-O-(beta-D-glucuronate) + 3'-phosphoadenylyl sulfate => 3alpha-hydroxyetiocholan-17-one 3-O-(3-sulfo-beta-D-glucuronate) + adenosine 3',5'-bisphosphate + H(+) [RHEA:68704] PMID:23269668
  Location: Golgi apparatus membrane; Single-pass type II membrane protein
  Evidence for the pathway: experimental (PMID:32149355)
Member: Carbohydrate sulfotransferase 2, gene CHST2, UniProt Q9Y4C5, EC 2.8.2.-
  an N-acetyl-beta-D-glucosaminyl-(1->3)-beta-D-galactosyl-(1->4)-N-acetyl-beta-D-glucosaminyl derivative + 3'-phosphoadenylyl sulfate => a 6-O-sulfo-N-acetyl-beta-D-glucosaminyl-(1->3)-beta-D-galactosyl-(1->4)-N-acetyl-beta-D-glucosaminyl derivative + adenosine 3',5'-bisphosphate + H(+) [RHEA:82911] PMID:38034954, PMID:9722682
  an N(4)-{alpha-Neu5Ac-(2->6)-beta-D-Gal-(1->4)-beta-D-GlcNAc-(1->2)-alpha-D-Man-(1->3)-[beta-D-GlcNAc-(1->3)-beta-D-Gal-(1->4)-beta-D-GlcNAc-(1->3)-beta-D-Gal-(1->4)-beta-D-GlcNAc-(1->2)-alpha-D-Man-(1->6)]-beta-D-Man-(1->4)-beta-D-GlcNAc-(1->4)-beta-D-GlcNAc}-L-asparaginyl-[protein] + 3'-phosphoadenylyl sulfate => an N(4)-{alpha-Neu5Ac-(2->6)-beta-D-Gal-(1->4)-beta-D-GlcNAc-(1->2)-alpha-D-Man-(1->3)-[6-O-sulfo-beta-D-GlcNAc-(1->3)-beta-D-Gal-(1->4)-beta-D-GlcNAc-(1->3)-beta-D-Gal-(1->4)-beta-D-GlcNAc-(1->2)-alpha-D-Man-(1->6)]-beta-D-Man-(1->4)-beta-D-GlcNAc-(1->4)-beta-D-GlcNAc}-L-asparaginyl-[protein] + adenosine 3',5'-bisphosphate + H(+) [RHEA:82975] PMID:38034954
  N(4)-{beta-D-GlcNAc-(1->2)-alpha-D-Man-(1->3)-[beta-D-GlcNAc-(1->2)-alpha-D-Man-(1->6)]-beta-D-Man-(1->4)-beta-D-GlcNAc-(1->4)-beta-D-GlcNAc}-L-asparaginyl-[protein] + 3'-phosphoadenylyl sulfate => an N(4)-{6-O-sulfo-beta-D-GlcNAc-(1->2)-alpha-D-Man-(1->3)-[beta-D-GlcNAc-(1->2)-alpha-D-Man-(1->6)]-beta-D-Man-(1->4)-beta-D-GlcNAc-(1->4)-beta-D-GlcNAc}-L--asparaginyl-[protein] + adenosine 3',5'-bisphosphate + H(+) [RHEA:84275] PMID:35939855
  a 3-O-{beta-D-galactosyl-(1->3)-[N-acetyl-beta-D-glucosaminyl-(1->6)]-N-acetyl-alpha-D-galactosaminyl}-L-threonyl-[protein] + 3'-phosphoadenylyl sulfate => 3-O-{beta-D-galactosyl-(1->3)-[6-O-sulfo-N-acetyl-beta-D-glucosaminyl-(1->6)]-N-acetyl-alpha-D-galactosaminyl}-L-threonyl-[protein] + adenosine 3',5'-bisphosphate + H(+) [RHEA:67864] PMID:11726653
  3-O-{beta-D-galactosyl-(1->3)-[N-acetyl-beta-D-glucosaminyl-(1->6)]-N-acetyl-alpha-D-galactosaminyl}-L-seryl-[protein] + 3'-phosphoadenylyl sulfate => 3-O-{beta-D-galactosyl-(1->3)-[6-O-sulfo-N-acetyl-beta-D-glucosaminyl-(1->6)]-N-acetyl-alpha-D-galactosaminyl}-L-seryl-[protein] + adenosine 3',5'-bisphosphate + H(+) [RHEA:67868] PMID:11726653
  3-O-{N-acetyl-beta-D-glucosaminyl-(1->3)-beta-D-galactosyl-(1->3)-N-acetyl-alpha-D-galactosaminyl}-L-threonyl-[protein] + 3'-phosphoadenylyl sulfate => 3-O-{6-O-sulfo-N-acetyl-beta-D-glucosaminyl-(1->3)-beta-D-galactosyl-(1->3)-N-acetyl-alpha-D-galactosaminyl}-L-threonyl-[protein] + adenosine 3',5'-bisphosphate + H(+) [RHEA:67856]
  a 3-O-{N-acetyl-beta-D-glucosaminyl-(1->3)-beta-D-galactosyl-(1->3)-N-acetyl-alpha-D-galactosaminyl}-L-seryl-[protein] + 3'-phosphoadenylyl sulfate => a 3-O-{6-O-sulfo-N-acetyl-beta-D-glucosaminyl-(1->3)-beta-D-galactosyl-(1->3)-N-acetyl-alpha-D-galactosaminyl}-L-seryl-[protein] + adenosine 3',5'-bisphosphate + H(+) [RHEA:67860]
  Location: Golgi apparatus, trans-Golgi network membrane; Single-pass type II membrane protein
  Evidence for the pathway: experimental (PMID:11726653)
Member: Carbohydrate sulfotransferase 4, gene CHST4, UniProt Q8NCG5, EC 2.8.2.-
  3-O-{N-acetyl-beta-D-glucosaminyl-(1->3)-beta-D-galactosyl-(1->3)-N-acetyl-alpha-D-galactosaminyl}-L-threonyl-[protein] + 3'-phosphoadenylyl sulfate => 3-O-{6-O-sulfo-N-acetyl-beta-D-glucosaminyl-(1->3)-beta-D-galactosyl-(1->3)-N-acetyl-alpha-D-galactosaminyl}-L-threonyl-[protein] + adenosine 3',5'-bisphosphate + H(+) [RHEA:67856] PMID:11439191
  a 3-O-{N-acetyl-beta-D-glucosaminyl-(1->3)-beta-D-galactosyl-(1->3)-N-acetyl-alpha-D-galactosaminyl}-L-seryl-[protein] + 3'-phosphoadenylyl sulfate => a 3-O-{6-O-sulfo-N-acetyl-beta-D-glucosaminyl-(1->3)-beta-D-galactosyl-(1->3)-N-acetyl-alpha-D-galactosaminyl}-L-seryl-[protein] + adenosine 3',5'-bisphosphate + H(+) [RHEA:67860] PMID:11439191
  a 3-O-{beta-D-galactosyl-(1->3)-[N-acetyl-beta-D-glucosaminyl-(1->6)]-N-acetyl-alpha-D-galactosaminyl}-L-threonyl-[protein] + 3'-phosphoadenylyl sulfate => 3-O-{beta-D-galactosyl-(1->3)-[6-O-sulfo-N-acetyl-beta-D-glucosaminyl-(1->6)]-N-acetyl-alpha-D-galactosaminyl}-L-threonyl-[protein] + adenosine 3',5'-bisphosphate + H(+) [RHEA:67864] PMID:10330415, PMID:11439191, PMID:11726653, PMID:12107080
  3-O-{beta-D-galactosyl-(1->3)-[N-acetyl-beta-D-glucosaminyl-(1->6)]-N-acetyl-alpha-D-galactosaminyl}-L-seryl-[protein] + 3'-phosphoadenylyl sulfate => 3-O-{beta-D-galactosyl-(1->3)-[6-O-sulfo-N-acetyl-beta-D-glucosaminyl-(1->6)]-N-acetyl-alpha-D-galactosaminyl}-L-seryl-[protein] + adenosine 3',5'-bisphosphate + H(+) [RHEA:67868] PMID:10330415, PMID:11439191, PMID:11726653, PMID:12107080
  Location: Golgi apparatus membrane; Single-pass type II membrane protein
  Function: Sulfotransferase involved in SELL/L-selectin ligand biosynthesis pathway. Catalyzes the transfer of the sulfate group from 3'-phospho-5'-adenylyl sulfate (PAPS) onto the hydroxyl group at C-6 position of the non-reducing N-acetylglucosamine (GlcNAc) residue within O-linked mucin-type glycans. Contributes to generate sialyl 6-sulfo Lewis X determinant (also known as MECA-79 epitope) for SELL recognition, a prerequisite for continuous lymphocyte homing into peripheral lymph nodes and antigen immune surveillance (PubMed:10330415, PubMed:11439191, PubMed:11726653, PubMed:12107080). Transfers the sulfate group primarily on core 2 GlcNAcbeta1-6(Galbeta1-3)GalNAcalphaSer/Thr and extended core 1 GlcNAcbeta1-3Galbeta1-3GalNAcalphaSer/Thr based O-linked glycans on CD34 and GLYCAM1 peripheral node addressins (PNAds) expressed on the lumenal side of high endothelial venules (HEVs) (PubMed:11439191). The recognition of PNAds by SELL initiates a multistep process comprising tethering and rolling of blood lymphocytes on HEVs against the blood flow, followed by chemokine signaling, integrin-mediated lymphocyte adhesion onto endothelial cells and lymphocyte transendothelial migration. Modulates rolling velocity and differential T and B lymphocyte recruitment into peripheral lymph nodes, with a major role in B lymphocyte homing. Might be redundant in sulfation of MADCAM1 and lymphocyte trafficking to mesenteric lymph nodes (By similarity). Can also sulfonate core 3 GlcNAcbeta1-3GalNAc-R based glycans as well as GlcNAcbeta1-3Galbeta1-Glc, GlcNAcbeta1-6ManOMe and GlcNAcbeta1-2Man oligosaccharides, which might be ectopically expressed during tumorigenesis (PubMed:11439191, PubMed:11726653, PubMed:12107080).
  Evidence for the pathway: experimental (PMID:10330415, PMID:11439191, PMID:11726653, PMID:12107080)
Member: Carbohydrate sulfotransferase 8, gene CHST8, UniProt Q9H2A9, EC 2.8.2.-
  Location: Golgi apparatus membrane; Single-pass type II membrane protein
  Function: Catalyzes the transfer of sulfate to position 4 of non-reducing N-acetylgalactosamine (GalNAc) residues in both N-glycans and O-glycans. Transfers sulfate to the 4-position of GalNAc in the context of GalNAcbeta1->4GlcNAcbeta1->R attached to both N-linked and core 2 branched O-linked oligosaccharides. Required for biosynthesis of glycoprotein hormones lutropin and thyrotropin, by mediating sulfation of their carbohydrate structures (PubMed:10988300, PubMed:11001942, PubMed:11445554, PubMed:28204496). Not active toward chondroitin and dermatan (PubMed:10988300, PubMed:11001942, PubMed:11445554).
  Evidence for the pathway: curator inference (PMID:11445554)
Member: Carbohydrate sulfotransferase 9, gene CHST9, UniProt Q7L1S5, EC 2.8.2.-
  Location: [Isoform 1]: Golgi apparatus membrane; Single-pass type II membrane protein. [Isoform 2]: Secreted
  Function: Catalyzes the transfer of sulfate from 3'-phosphoadenylyl sulfate (PAPS) to position 4 of non-reducing N-acetylgalactosamine (GalNAc) residues in both N-glycans and O-glycans (PubMed:11139592, PubMed:11445554). Transfers sulfate to the C-4 hydroxyl of terminal beta-1,4-linked GalNAc in the sequence GalNAc-beta-1,4GlcNAcbeta-R found on N-linked oligosaccharides and to the nonterminal beta-1,4-linked GalNAc in chondroitin and dermatan (PubMed:11445554). Required for biosynthesis of glycoprotein hormones lutropin and thyrotropin, by mediating sulfation of their carbohydrate structures (PubMed:11139592, PubMed:11445554).
  Function: [Isoform 2]: Active against chondroitin but not against terminal beta-1,4-linked GalNAc.
  Evidence for the pathway: curator inference (PMID:11445554)
Member: Galactose-3-O-sulfotransferase 2, gene GAL3ST2, UniProt Q9H3Q3, EC 2.8.2.-
  Regulation: Strongly inhibited by Cu(2+) and Zn(2+) (PubMed:11029462). Activated by Mn(2+) up to a concentration of 10 mM, and the activity gradually decreased with further increase in Mn2(2+) concentration (PubMed:14701868).
  Location: Golgi apparatus, Golgi stack membrane; Single-pass type II membrane protein
  Function: Catalyzes the transfer of a sulfate group from 3'-phosphoadenylyl sulfate (PAPS) to the C-3 hydroxyl group of terminal non-reducing beta-galactosyl residues (PubMed:11029462, PubMed:14701868, PubMed:15926885). Acts both on type 1 (Gal-beta-1,3-GlcNAc-R) and type 2 (Gal-beta-1,4-GlcNAc-R) chains with similar efficiency (PubMed:11029462, PubMed:14701868, PubMed:15926885). Displays species-dependent substrate specificity (PubMed:15926885). Participates in galactose sulfation and shows substrate preference for structures such as lactose, lacto-N-tetraose (Lc4), lacto-N-neotetraose (nLc4), the Gal-beta-1,4-GlcNAc-beta unit in mucin core-2, and the cancer antigen Globo H precursor Gal-beta-1,3-GlcNAc-beta-1,3-Gal-R (PubMed:11029462, PubMed:14701868, PubMed:15926885).
  Evidence for the pathway: experimental (PMID:11029462, PMID:14701868, PMID:15926885)
Member: Galactose-3-O-sulfotransferase 3, gene GAL3ST3, UniProt Q96A11, EC 2.8.2.-
  Regulation: Activated about 1.7-fold by 10 mM Mg(2+).
  Location: Golgi apparatus, Golgi stack membrane; Single-pass type II membrane protein
  Function: Catalyzes the transfer of a sulfate group from 3'-phosphoadenylyl sulfate (PAPS) to the C-3 hydroxyl group of terminal non-reducing beta-1,4-linked galactose residues in both N-glycans and O-glycans (PubMed:11323440, PubMed:11356829, PubMed:14701868). It acts efficiently on type 2 chains (Gal-beta-1,4-GlcNAc-R) found in N-glycans and core 2-branched O-glycans (Gal-beta-1,4-GlcNAc-beta-1,6(Gal-beta-1,3)GalNAc-R) (PubMed:11323440, PubMed:11356829, PubMed:14701868). In contrast, it shows poor activity on type 1 chains (Gal-beta-1,3-GlcNAc-R) and intermediate activity on core 1 structures (Gal-beta-1,3-GalNAc-R) (PubMed:11323440, PubMed:11356829). Participates in the glycoconjugates sulfation namely the 3'-sulfated Lewis X epitope (Gal-beta-1,4(Fuc-alpha-1,3)GlcNAc), by sulfating N-acetyllactosamine (Gal-beta-1,4-GlcNAc) at the 3' position; then the resulting modification is fucosylated by FUT5 (PubMed:11356829).
  Evidence for the pathway: experimental (PMID:11323440, PMID:11356829, PMID:14701868)
Member: Galactose-3-O-sulfotransferase 4, gene GAL3ST4, UniProt Q96RP7, EC 2.8.2.-
  Regulation: Inhibition by Mn(2+) at high Mn(2+) concentrations.
  Location: Golgi apparatus, Golgi stack membrane; Single-pass type II membrane protein
  Function: Catalyzes the transfer of a sulfate group from 3'-phosphoadenylyl sulfate (PAPS) to the C-3 hydroxyl group of terminal non-reducing beta-1,3-linked galactose residues, exclusively in O-linked glycoproteins (PubMed:11333265, PubMed:14701868). Participates in galactose sulfation and acts on core 1 (Gal-beta-1,3-GalNAc-R) structures (PubMed:11333265, PubMed:14701868). In vitro, also recognizes Gal-beta-1,3 (GlcNAc-beta-1,6)GalNAc-R, asialofetuin, the Globo H precursor and Gal-beta-1,3(6-O-sulfo)GalNAc-R structures as good substrates (PubMed:11333265, PubMed:14701868).
  Evidence for the pathway: experimental (PMID:11333265, PMID:14701868)
